# Paqr6, progestin and adipoQ receptor family member VI (Macaca mulatta)

Lipid-related gene in the LIPID MAPS Proteome Database (LMP013624). Gene ID 681021. UniProt D4A4X5.

Alternate names: progestin and adipoQ receptor family member 6;
Map Location: 2q34